Organism: Homo sapiens
Source: Lambert2018, binding domain

Members (10):
- AIRE, DEAF1, GLA, GMEB1, GMEB2, SKOR2, SP100, SP110, SP140, SP140L

Category: SAND